MNXR132358: reaction in the MetaNetX namespace

Reaction: N-[(R)-3-Hydroxybutyryl]-L-glutamyl-L-leucyl-D-leucyl-2,3-diaminopropionyl-L-aspartyl-D-leucyl-L-leucyl-N-acetylcysteamine thioester (MNXM164930) + H2O (WATER) = N-[(R)-3-Hydroxybutyryl]-L-glutamyl-L-leucyl-D-leucyl-2,3-diaminopropionyl-L-aspartyl-D-leucyl-L-leucine (MNXM168415) + N-acetylcysteamine (MNXM63546)
Not balanced or not checked.
Compounds:
- N-[(R)-3-Hydroxybutyryl]-L-glutamyl-L-leucyl-D-leucyl-2,3-diaminopropionyl-L-aspartyl-D-leucyl-L-leucyl-N-acetylcysteamine thioester (MNXM164930; sabiorkM:29458)
- H2O (WATER; mnx:WATER), H2O, charge 0, SMILES [H]O[H]
- N-[(R)-3-Hydroxybutyryl]-L-glutamyl-L-leucyl-D-leucyl-2,3-diaminopropionyl-L-aspartyl-D-leucyl-L-leucine (MNXM168415; sabiorkM:29459)
- N-acetylcysteamine (MNXM63546; chebi:74410), C4H9NOS, charge 0, SMILES CC(=O)NCCS
EC numbers: 3.1.2

The same reaction in each source database:
- SABIO-RK 13814: H2O + N-[(R)-3-Hydroxybutyryl]-L-glutamyl-L-leucyl-D-leucyl-2,3-diaminopropionyl-L-aspartyl-D-leucyl-L-leucyl-N-acetylcysteamine thioester = N-Acetylcysteamine + N-[(R)-3-Hydroxybutyryl]-L-glutamyl-L-leucyl-D-leucyl-2,3-diaminopropionyl-L-aspartyl-D-leucyl-L-leucine
